Rb-HDAC1 complex

Organism: Homo sapiens

Subunits
Histone deacetylase 1 (HDAC1, UniProt Q13547), EC 3.5.1.98. Responsible for the deacetylation of lysine residues on the N-terminal part of the core histones (H2A, H2B, H3 and H4). Histone deacetylation gives a tag for epigenetic repression and plays an important role in transcriptional regulation, cell cycle progression and developmental events. Histone deacetylases act via the formation of large multiprotein complexes. Deacetylates SP proteins, SP1 and SP3, and regulates their function. Component of the BRG1-RB1-HDAC1 complex, which negatively regulates the CREST-mediated transcription in resting neurons. Upon calcium stimulation, HDAC1 is released from the complex and CREBBP is recruited, which facilitates transcriptional activation. Deacetylates TSHZ3 and regulates its transcriptional repressor activity. Deacetylates 'Lys-310' in RELA and thereby inhibits the transcriptional activity of NF-kappa-B. Deacetylates NR1D2 and abrogates the effect of KAT5-mediated relieving of NR1D2 transcription repression activity. Component of a RCOR/GFI/KDM1A/HDAC complex that suppresses, via histone deacetylase (HDAC) recruitment, a number of genes implicated in multilineage blood cell development. Involved in CIART-mediated transcriptional repression of the circadian transcriptional activator: CLOCK-ARNTL/BMAL1 heterodimer. Required for the transcriptional repression of circadian target genes, such as PER1, mediated by the large PER complex or CRY1 through histone deacetylation.
Retinoblastoma-associated protein (RB1, UniProt P06400). Key regulator of entry into cell division that acts as a tumor suppressor. Promotes G0-G1 transition when phosphorylated by CDK3/cyclin-C. Acts as a transcription repressor of E2F1 target genes. The underphosphorylated, active form of RB1 interacts with E2F1 and represses its transcription activity, leading to cell cycle arrest. Directly involved in heterochromatin formation by maintaining overall chromatin structure and, in particular, that of constitutive heterochromatin by stabilizing histone methylation. Recruits and targets histone methyltransferases SUV39H1, KMT5B and KMT5C, leading to epigenetic transcriptional repression. Controls histone H4 'Lys-20' trimethylation. Inhibits the intrinsic kinase activity of TAF1. Mediates transcriptional repression by SMARCA4/BRG1 by recruiting a histone deacetylase (HDAC) complex to the c-FOS promoter. In resting neurons, transcription of the c-FOS promoter is inhibited by BRG1-dependent recruitment of a phospho-RB1-HDAC1 repressor complex. Upon calcium influx, RB1 is dephosphorylated by calcineurin, which leads to release of the repressor complex (By similarity). In case of viral infections, interactions with SV40 large T antigen, HPV E7 protein or adenovirus E1A protein induce the disassembly of RB1-E2F1 complex thereby disrupting RB1's activity.